Candidate Homo sapiens genes, from OCR of the figure and alias matching: IFNG, CCL20, CXCL1
Candidate Mus musculus genes, from OCR of the figure and alias matching: Il1rapl1, Ifng, Ccl20, Cxcl1

Caption: Different scenarios of IL-38 signaling pathways. (a) Binding of IL-1 pro-cytokines (IL-1α and IL-1β) to IL-1R1 employs IL-1RAcP and recruits MyD88 adapter protein. Then, the secretion of IRAKs to switch the pro-inflammatory cascade activates both NF-κB and MAPK pathways. Major IL-38 can block these pathways after interaction with IL-1R1. (b) Interaction of IL-36 pro-cytokines (IL-36α, IL-36β, and IL-36γ) with IL-36R activates the pathway like IL-1R1. These responses can be precluded by major IL-38 since it collocated with IL-36R. (c) Both major and truncated forms of IL-38 can bind to IL-1RAPL1 and consequently prohibit the JNK/AP1 pathway. TIR, Toll-Interleukin 1 receptor; MyD88, myeloid differentiation primary response 88; IRAKs, interleukin-1 receptor-associated kinases; NF-κB, nuclear factor “kappa-light-chain-enhancer” of activated B-cells; AP-1, activator protein 1. IKK, inhibitory kappa B kinases; MAPK, mitogen-activated protein kinases; JNK, Jun N-terminal kinase
Paper: An overview of the biological and multifunctional roles of IL-38 in different infectious diseases and COVID-19. Pooria Fazeli, et al. Immunol Res. 2022;70(3):316-324. PMC8902906, F3
Pathway figure: Biological and multifunctional roles of IL-38 in different infectious diseases and COVID-19
